One subsystem of OptFlux repository model iCyh755, a genome-scale metabolic model of an organism that the file does not name: 4 reactions and 5 genes.
The model file names no subsystems; reactions are grouped by the subsystem or pathway that their identifiers have in BiGG, VMH, KEGG or MetaCyc, so a group may be only a fragment of its pathway.

1. (S)-malate:NAD+ oxidoreductase, EC 1.1.1.37
   NAD + L-Malate <=> Oxaloacetate + NADH + H+  (cytosol)
   Genes: Cyan8802_0539

2. Citrate synthase, EC 2.3.3.1
   Oxaloacetate + H2O + Acetyl-CoA => H+ + CoA + Citrate  (cytosol)
   Genes: Cyan8802_1408

3. Succinate:CoA ligase (ADP-forming), EC 6.2.1.5
   ATP + CoA + Succinate <=> ADP + Phosphate + Succinyl-CoA  (cytosol)
   Genes: Cyan8802_0543 and Cyan8802_1216

4. (S)-Malate hydro-lyase, EC 4.2.1.2
   L-Malate <=> H2O + Fumarate  (cytosol)
   Genes: Cyan8802_2918

Genes: Cyan8802_0539, Cyan8802_1408, Cyan8802_0543, Cyan8802_1216, Cyan8802_2918

Subsystem: Citrate cycle (TCA cycle)